MK0626
Rattus norvegicus, Comparative Toxicogenomics Database, MeSH C570834

Interactions in context:
- MK0626 inhibits the reaction [Tacrolimus results in increased activity of CASP3 protein] (PMID 24959755)
- MK0626 inhibits the reaction [Tacrolimus results in increased activity of DPP4 protein] (PMID 24959755)
- MK0626 inhibits the reaction [Tacrolimus results in decreased secretion of GCG protein modified form] (PMID 24959755)
- MK0626 inhibits the reaction [Tacrolimus results in decreased expression of GLP1R protein] (PMID 24959755)
- MK0626 inhibits the reaction [Tacrolimus results in decreased expression of HMOX1 protein] (PMID 24959755)
- MK0626 inhibits the reaction [Tacrolimus results in decreased expression of INS1 protein] (PMID 24959755)
- MK0626 inhibits the reaction [Tacrolimus results in decreased expression of SOD2 protein] (PMID 24959755)

Effects on cell and tissue processes:
- MK0626 inhibits the reaction [Tacrolimus results in increased positive regulation of apoptotic process], in Islets of Langerhans (PMID 24959755)
